OptFlux repository model iBif452: Porphyrin and chlorophyll metabolism
Organism: an organism that the file does not name
2 reactions and 3 genes.

reaction | equation | compartment | EC | gene rule | PMID
CPPPGO2: Oxygen Independent coproporphyrinogen-III oxidase | 2 S-Adenosyl-L-methionine_C15H22N6O5S + Coproporphyrinogen III_C36H44N4O8 => 2 CO2_CO2 + 2 L-Methionine_C5H11NO2S + 2 5'-Deoxyadenosine_C10H13N5O3 + Protoporphyrinogen IX_C34H40N4O4 | cytosol | 1.3.98.3, 1.3.99.22 | BIFADO_01259 | -
GLUTRS: Glutamyl-tRNA synthetase | ATP_C10H16N5O13P3 + L-Glutamate_C5H9NO4 + tRNA (Glu)_R => Diphosphate_H4O7P2 + AMP_C10H14N5O7P + L-Glutamyl-tRNA(Glu)_C5H7NO3R | cytosol | 6.1.1, 6.1.1.17, 6.1.1.24 | BIFADO_00382 and BIFADO_01724 | -

Genes: BIFADO_01259, BIFADO_00382, BIFADO_01724